MNXR169064: reaction in the MetaNetX namespace

Reaction: CMP + a ganglioside GM4 (d18:1(4E)) = CMP-N-acetyl-beta-neuraminate + a beta-D-galactosyl-(1<->1')-N-acylsphing-4-enine
Not balanced or not checked.
Compounds:
- CMP (MNXM1103302; chebi:60377), C9H12N3O8P, charge -2, SMILES NC1=NC(=O)N([C@@H]2O[C@H](COP(=O)([O-])[O-])[C@@H](O)[C@H]2O)C=C1
- a ganglioside GM4 (d18:1(4E)) (MNXM729037; chebi:78482), C36H62N2O16*, charge -1, SMILES [*]C(=O)N[C@@H](CO[C@@H]1O[C@H](CO)[C@H](O)[C@H](O[C@]2(C(=O)[O-])C[C@H](O)[C@@H](NC(C)=O)[C@H]([C@H](O)[C@H](O)CO)O2)[C@H]1O)[C@H](O)/C=C/CCCCCCCCCCCCC
- CMP-N-acetyl-beta-neuraminate (MNXM1103953; chebi:57812), C20H29N4O16P, charge -2, SMILES CC(=O)N[C@H]1[C@H]([C@H](O)[C@H](O)CO)O[C@](OP(=O)([O-])OC[C@H]2O[C@@H](N3C=CC(N)=NC3=O)[C@H](O)[C@@H]2O)(C(=O)[O-])C[C@@H]1O
- a beta-D-galactosyl-(1<->1')-N-acylsphing-4-enine (MNXM1364157; chebi:18390), C25H46NO8*, charge 0, SMILES [*]C(=O)N[C@@H](CO[C@@H]1O[C@H](CO)[C@H](O)[C@H](O)[C@H]1O)[C@H](O)/C=C/CCCCCCCCCCCCC

The same reaction in each source database:
- Rhea 47600: a beta-D-galactosyl-(1<->1')-N-acylsphing-4-enine + CMP-N-acetyl-beta-neuraminate = a ganglioside GM4 (d18:1(4E)) + CMP + H(+)
